ZNF557 (zinc finger protein 557)
Signalling relations curated in SPIKE. Organism: Homo sapiens.

- Interacts with: SMAD9 (IP) [PMID 15231748, 16189514]